Organism: Homo sapiens

Complexes listed under this subunit:
[this subunit]/PML: PML, [this subunit] [SIGNOR]
[this subunit]/KAT6B: KAT6B, [this subunit] [SIGNOR]
[this subunit] x4 [PDB; PDB:8h7a, PDB:9fkr]
MLLT3 x4, [this subunit] x4 [PDB; PDB:9aro, PDB:9arr]
ING5-MYST3: BRD1, BRPF1, ING5, [this subunit] [SPIKE]
K7EMV3, [this subunit] [PDB; PDB:5b77, PDB:5b75, PDB:5b76, PDB:5b78]

Subunit: KAT6A